EC 4.8.1.3: indoleacetaldoxime dehydratase (BRENDA)
KEGG pathways: Tryptophan metabolism
MetaCyc pathways: indole-3-acetate biosynthesis II

Protein in Fusarium fujikuroi: studied in [Mahadevan 1963, Shulka 1968, Shulka 1970]
Substrates and products in Fusarium fujikuroi: 3-Indoleacetaldoxime -> 3-Indoleacetonitrile [Mahadevan 1963, Shulka 1968, Shulka 1970]
Cofactors in Fusarium fujikuroi: pyridoxal 5'-phosphate (required) [Shulka 1968]; pyridoxal 5'-phosphate (activates) [Shulka 1970]
Metals and ions in Fusarium fujikuroi: Fe3+ (Ferric citrate promotes activity) [Shulka 1968]; KCN (activates at 0.001-0.1 mM, inhibits at 1-10 mM) [Shulka 1968]; Fe2+ (activates, no activation by Fe3+) [Shulka 1970]
Activators (+) in Fusarium fujikuroi: glutathione (activates) [Shulka 1968]; dehydroascorbic acid (activates) [Shulka 1970]; dihydrofolic acid (activates) [Shulka 1970]
Inhibitors (-) in Fusarium fujikuroi: 2,3-Dimercaptopropanol [Shulka 1968]; 2-mercaptoethanol [Shulka 1968]; 8-hydroxyquinoline (inhibition is partly reversed by ferric citrate, ascorbic acid and dehydroascorbic acid) [Shulka 1968]; Ag+ (1 mM, complete inactivation) [Shulka 1968]; Al3+ (1 mM, complete inactivation) [Shulka 1968]; Benzaldoxime [Shulka 1968]; Cu2+ (1 mM, complete inactivation) [Shulka 1968]; Cys [Shulka 1968]; Diethyl dithiocarbamate [Shulka 1968]; Hg2+ (1 mM, complete inactivation) [Shulka 1968]; KCN (activates at 0.001-0.1 mM, inhibits at 1-10 mM) [Shulka 1968]; Mandelaldoxime [Shulka 1968]; Mercaptoacetic acid (weak) [Shulka 1968]; Mo5+ (1 mM, complete inactivation) [Shulka 1968]; NaBH4 (inhibition is partly reversed by pyridoxal-5'-phosphate or dehydroascorbic acid) [Shulka 1968]; NEM [Shulka 1968]; p-hydroxymercuribenzoate [Shulka 1968]; phenylacetaldoxime (competitive) [Shulka 1968, Shulka 1970]; Phenylpropionaldoxime [Shulka 1968]; Zn2+ (1 mM, complete inactivation) [Shulka 1968]; 2,3-Dimercaptopropanol (reversal by dehydroascorbic acid, pyridoxal 5'-phosphate or frozen storage) [Shulka 1970]; KCN (reversed by pyridoxal 5'-phosphate) [Shulka 1970]; NEM (protection by phenylacetaldoxime) [Shulka 1970]; phenylthiocyanate [Shulka 1970]; tetrahydrofolic acid [Shulka 1970]
KM in Fusarium fujikuroi: 0.17 mM for 3-indoleacetaldoxime [Shulka 1968]
pH optimum in Fusarium fujikuroi: 7 [Shulka 1968]
pH range in Fusarium fujikuroi: 6-9 (pH 6.0: about 60% of maximal activity, pH 9.0: about 35% of maximal activity) [Shulka 1968]
pH stability in Fusarium fujikuroi: 6-7 (maximally stable) [Shulka 1968]

Protein in Arabidopsis lyrata subsp. lyrata: ARALYDRAFT_481994 (D7LC87) [Kumari 2015]
Cofactors in Arabidopsis lyrata subsp. lyrata: heme [Kumari 2015]
Subunits in Arabidopsis lyrata subsp. lyrata: x * 57000, calculated from sequence [Kumari 2015]
Crystal structure in Arabidopsis lyrata subsp. lyrata: homology modeling of structure. The heme resides between H-helix and J-helix in the hydrophobic pocket, where residues Gly305 and Thr308, 311 of the H-helix are involved in its stabilization. Substrate indole-3-acetaldoxime is tightly fitted into the substrate. The smaller size of the substrate binding pocket is due to the bulkiness of the two amino acid residues Phe182 and Trp315 pointing into the substrate binding cavity. The heme tethers the substrate during catalysis [Kumari 2015]
Names used in Arabidopsis lyrata subsp. lyrata: ARALYDRAFT_481994 [Kumari 2015]; CYP71A13 [Kumari 2015]

Protein in Musa acuminata: banana [Mahadevan 1963]
Substrates and products in Musa acuminata: 3-Indoleacetaldoxime -> 3-Indoleacetonitrile [Mahadevan 1963]
Source tissue in Musa acuminata: leaf [Mahadevan 1963]

Protein in Aspergillus niger / Penicillium chrysogenum: studied in [Mahadevan 1963]
Substrates and products in Aspergillus niger / Penicillium chrysogenum: 3-Indoleacetaldoxime -> 3-Indoleacetonitrile [Mahadevan 1963]

Protein in Fusarium oxysporum: var. cubense [Mahadevan 1963]
Substrates and products in Fusarium oxysporum: 3-Indoleacetaldoxime -> 3-Indoleacetonitrile [Mahadevan 1963]

References:
[Mahadevan 1963] Mahadevan, S. Conversion of 3-indoleacetaldoxime to 3-indoleacetonitrile by plants (1963), Arch. Biochem. Biophys., 100, 557-558.
[Shulka 1968] Shulka, P.S.; Mahadevan, S. Indoleacetaldoxime hydro-lyase. II. Purification and properties (1968), Arch. Biochem. Biophys., 125, 873-883.
[Shulka 1970] Shulka, P.S.; Mahadevan, S. Indoleacetaldoxime hydro-lyase (4.2.1.29). III. Further studies on the nature and mode of action of the enzyme (1970), Arch. Biochem. Biophys., 137, 166-174.
[Kumari 2015] Kumari, V.; Kumar, V.; Bhalla, T.C. Functional interpretation and structural insights of Arabidopsis lyrata cytochrome P450 CYP71A13 involved in auxin synthesis (2015), Bioinformation, 11, 330-335 .